EC 2.3.1.137: carnitine O-octanoyltransferase

Class: Transferases (EC 2.-.-.-) > Acyltransferases (EC 2.3.-.-) > Transferring groups other than amino-acyl groups (EC 2.3.1.-)
Reaction catalysed:
- octanoyl-CoA + (R)-carnitine = O-octanoyl-(R)-carnitine + CoA
Rhea reactions: octanoyl-CoA + (R)-carnitine = O-octanoyl-(R)-carnitine + CoA (RHEA:17177)
Comments:
- Acts on a range of acyl-CoAs, with optimal activity with C6 or C8 acyl groups. cf. EC 2.3.1.7 and EC 2.3.1.21.
Pathways recorded on its proteins:
- Lipid metabolism; fatty acid beta-oxidation (4)

Swiss-Prot proteins (8 in 5 organisms):
- Bos taurus (Bovine): CROT (O19094)
- Columba livia (Rock dove): CRAT (P52826)
- Homo sapiens (Human): CRAT (P43155), CROT (Q9UKG9)
- Mus musculus (Mouse): Crat (P47934), Crot (Q9DC50)
- Rattus norvegicus (Rat): Crat (Q704S8), Crot (P11466)
